PSPHP1 (Homo sapiens): relations recorded in Comparative Toxicogenomics Database

PSPHP1 is affected by benzo[a]pyrene [PMID 22316170]; bleomycin A5 [PMID 21040473]; progesterone [PMID 18497975].